Rela: innate immunity interactions
Curated in InnateDB. Organism: Mus musculus.

- Il33 physically associates with Rela (physical association). anti bait coimmunoprecipitation, fibroblast, embryonic fibroblast cell line, PMID 21734074
- Rela (p65) physically associates with Ifnb1 gene (physical association; Ifnb1 DNA). chromatin immunoprecipitation assay, macrophage, peritoneal macrophage, PMID 23857586
- Rela (p65) physically associates with Il6 gene (physical association; Il6 DNA). chromatin immunoprecipitation assay, macrophage, peritoneal macrophage, PMID 23857586
- Rela (p65) physically associates with Tnf gene (physical association; Tnf DNA). chromatin immunoprecipitation assay, macrophage, peritoneal macrophage, PMID 23857586
- Rela (p65) physically associates with the Bmp2k enhancer (physical association; Bmp2k DNA). chromatin immunoprecipitation assay, macrophage, bone marrow, PMID 23932714
- Rela (p65) physically associates with the Cxcl10 enhancer (physical association). chromatin immunoprecipitation assay, macrophage, bone marrow, PMID 23932714
- Rela (p65) physically associates with the Fosb enhancer (physical association; Fosb DNA). chromatin immunoprecipitation assay, macrophage, bone marrow, PMID 23932714
- Rela (p65) physically associates with the Gm14005 enhancer (physical association; Gm14005 DNA). chromatin immunoprecipitation assay, macrophage, bone marrow, PMID 23932714
- Rela (p65) physically associates with the Heatr6 enhancer (physical association; Heatr6 DNA). chromatin immunoprecipitation assay, macrophage, bone marrow, PMID 23932714
- Rela (p65) physically associates with the Hif1a enhancer (physical association). chromatin immunoprecipitation assay, macrophage, bone marrow, PMID 23932714
- Rela (p65) physically associates with the Il1b enhancer (physical association; Il1b DNA). chromatin immunoprecipitation assay, macrophage, bone marrow, PMID 23932714
- Rela (p65) physically associates with the Iqgap1 enhancer (physical association). chromatin immunoprecipitation assay, macrophage, bone marrow, PMID 23932714
- Rela (p65) physically associates with the Irg1 enhancer (physical association; Irg1 DNA). chromatin immunoprecipitation assay, macrophage, bone marrow, PMID 23932714
- Rela (p65) physically associates with the Tmem2 enhancer (physical association; Tmem2 DNA). chromatin immunoprecipitation assay, macrophage, bone marrow, PMID 23932714
- Rela (p65) physically associates with the Wee1 enhancer (physical association; Wee1 DNA). chromatin immunoprecipitation assay, macrophage, bone marrow, PMID 23932714
- Rela physically associates with Bcl2 promoter (physical association; Bcl2 DNA). chromatin immunoprecipitation assay, T cell, spleen, PMID 23578476
- Rela physically associates with Birc3 promoter (physical association). chromatin immunoprecipitation assay, B cell, bone marrow, PMID 25362179
- Rela physically associates with Birc5 promoter (physical association). chromatin immunoprecipitation assay, B cell, bone marrow, PMID 25362179
- Rela physically associates with Ccl2 promoter (physical association; Ccl2 DNA). chromatin immunoprecipitation assay, PMID 20685965
- Rela physically associates with Ccl9 promoter (physical association; Ccl9 DNA). chromatin immunoprecipitation assay, mast cell, liver, PMID 18772140
- Rela physically associates with Ccnb1 promoter (physical association). chromatin immunoprecipitation assay, B cell, bone marrow, PMID 25362179
- Rela physically associates with Cd80 promoter (physical association; Cd80 DNA). chromatin immunoprecipitation assay, dendritic cell, bone marrow, PMID 21119111
- Rela physically associates with Cd86 promoter (physical association; Cd86 DNA). chromatin immunoprecipitation assay, dendritic cell, bone marrow, PMID 21119111
- Rela physically associates with Cdc20 promoter (physical association). chromatin immunoprecipitation assay, B cell, bone marrow, PMID 25362179
- Rela physically associates with Fgf10 promoter (physical association; Fgf10 DNA). chromatin immunoprecipitation assay, mesenchymal cell, lung, PMID 20861353
- Rela physically associates with Fgf10 promoter (physical association; Fgf10 DNA). chromatin immunoprecipitation assay, mesenchymal cell, lung, PMID 23558680
- Rela physically associates with Il1b promoter (physical association; Il1b DNA). chromatin immunoprecipitation assay, microglial cell, brain, PMID 25161822
- Rela physically associates with Il2 promoter (physical association; Il2 DNA). chromatin immunoprecipitation assay, T cell, spleen, PMID 23578476
- Rela physically associates with Il6 promoter (physical association; Il6 DNA). chromatin immunoprecipitation assay, macrophage, peritoneal macrophage, PMID 24098117
- Rela physically associates with Nfkbia promoter (physical association; Nfkbia DNA). chromatin immunoprecipitation assay, PMID 20685965
- Rela physically associates with Nos2 promoter (physical association; Nos2 DNA). chromatin immunoprecipitation assay, macrophage, peritoneal macrophage, PMID 24098117
- Rela physically associates with Pias3 (physical association). anti bait coimmunoprecipitation, T cell, hybridoma cell line, PMID 15155458
- Rela physically associates with Ppargc1a (physical association). anti bait coimmunoprecipitation, myofibroblast cell, heart ventricle, PMID 20211864
- Rela physically associates with Tnf promoter (physical association; Tnf DNA). chromatin immunoprecipitation assay, mast cell, liver, PMID 18772140
- Rela physically associates with Tnf promoter (physical association; Tnf DNA). chromatin immunoprecipitation assay, microglial cell, brain, PMID 25161822
- Rela physically associates with Tnfaip3 promoter (physical association; Tnfaip3 DNA). chromatin immunoprecipitation assay, macrophage, ascites, PMID 24023826
- Rela transcriptionally up-regulates Tnf (transcriptional regulation; Tnf DNA). chromatin immunoprecipitation assay, PMID 20685965
- Zfp64 physically associates with Rela (p65) (physical association). coimmunoprecipitation, macrophage, peritoneal macrophage, PMID 23857586